The ATP-binding Cassette (ABC) Superfamily (TC 3.A.1) (part 15 of 20)
============================================================

Transporter Classification Database family. Class 3: Primary Active Transporters; subclass 3.A: P-P-bond-hydrolysis-driven transporters. Superfamily: AAA-ATPase Superfamily. 1075 transport systems.

3.A.1.140.7  FtsEX, ABC transporter involved in cell division FtsE (229 aas, 0 TMSs) is the ATPase subunit while FtsX (298 aas) is the transmembrane protein with 4 TMSs in a 1 + 3 TMS arrangement. It interacts with RipC, a periplasmic hydrolase of 381 aas and 1 N-terminal TMS (Samuels et al. 2024).
Example: Bacteria Actinomycetota FtsEX of Mycobacterium smegmatis 3.A.1.141: The Ethyl Viologen Exporter (EVE) Family (DUF990 Family)
Protein: I7FAD5 - Cell division protein FtsX - Mycolicibacterium smegmatis (strain ATCC 700084 / mc(2)155) (Mycobacterium smegmatis) - 4 TMS - Cell membrane / Multi-pass membrane protein

3.A.1.140.8  FtsEX of Bacillus subtilis where FtsE is an ATPase of 228 aas (O34814) and FtsX is a dimeric membrane protein of 296 aas and 4 TMSs in a 1 + 3 TMS arrangement (O34876). It is an ABC transporter secondarily involved in sporulation. It was initially thought to act as an importer and/or exporter, possibly at the top of a hierarchical cascade leading to the correct temporal initiation of sporulation, upstream of the histidine kinases KinA, KinB and KinC, the RapA phosphatase and the Spo0A sporulation protein (Garti-Levi et al. 2008). However, it may be involved in peptidoglycan (cell wall) remodeling together with the autolysin CwlO for which it is an activator (Rismondo and Schulz 2021).
Example: Bacteria Bacillati, Bacillota FtsEX of Bacillus subtilis 3.A.1.141: The Ethyl Viologen Exporter (EVE) Family (DUF990 Family)
Protein: ftsE (o34814) - Bacillus subtilis

Subfamily 3.A.1.141: The Ethyl Viologen Exporter (EVE) Family (DUF990 Family)

3.A.1.141.1  The ethyl (methyl; benzyl) viologen export pump, EvrABC (EvrB and EvrC of 6 TMSs are members of the large DUF990 superfamily (Prosecka et al., 2009); They appear to be of the ABC-2 topological type).
Example: EvrABC of Synechocystis sp. PCC6803 P73329 slr1910, ABC protein (EvrA) P74256 slr1174, membrane protein (EvrB) P74757 slr0610, membrane protein (EvrC) [Bacteria]
Substrates: paraquat dichloride, Benzyl viologen
Proteins: P73329 - ABC transporter - Synechocystis sp. (strain PCC 6803) - 1 TMS; P74256 - Slr1174 protein - Synechocystis sp. (strain PCC 6803) - 6 TMS; P74757 - Slr0610 protein - Synechocystis sp. (strain PCC 6803) - 5 TMS - Endoplasmic reticulum-Golgi intermediate compartment membrane / Single-pass type I membrane protein
PMIDs: 8905231
Pfam: PF00005, PF06182

3.A.1.141.2  ABC transporter of unknown specificity, AbcABC
Example: AbcABC of Thermoanaerobacter tengcongensis AbcA (M) (Q8R6Q6) AbcB (M) (Q8R6Q5) AbcC (C) (Q8R6Q4) [Bacteria]
Proteins: Q8R6Q4 - ABC-type multidrug transport system, ATPase component - Thermoanaerobacter tengcongensis - Cell membrane / Multi-pass membrane protein; Q8R6Q5 - ABC-type multidrug transport system, permease component - Thermoanaerobacter tengcongensis - 6 TMS - Cell membrane / Multi-pass membrane protein; Q8R6Q6 - Putative uncharacterized protein - Thermoanaerobacter tengcongensis - 6 TMS - Cell membrane / Multi-pass membrane protein
PMIDs: 11997336
Pfam: PF06182, PF00005

Subfamily 3.A.1.142: The Glycolipid Flippase (G.L.Flippase) Family

3.A.1.142.1  Glycolipid translocase (floppase) Spr1816/Spr1817 (R.Hakenbeck, personal communication)
Example: Glycolipid flippase, Spr1816/Spr1817, of Streptococcus pneumoniae Spr1816 (M) (Q8DNC0) Spr1817 (C) (Q8DNB9) [Firmicutes]
Substrates: glycolipid
Proteins: Q8DNB9 - Putative uncharacterized protein ABC-NBD - streptococcus pneumoniae (strain atcc baa-255 / r6); Q8DNC0 - Putative uncharacterized protein - streptococcus pneumoniae (strain atcc baa-255 / r6) - 6 TMS
PMIDs: 11544234
Pfam: PF01061, PF00005

3.A.1.142.2  ABC exporter, YvfS/YvfR of 284 and 287 aas, respectively
Example: YvfSR of Bdellovibrio bacteriovorus YvfS (M) YvfR (C) [Bacteria, Proteobacteria]
Proteins: BD_RS07875 (Q6MMA9) - ABC transporter, permease protein, putative - Bdellovibrio bacteriovorus (strain ATCC 15356 / DSM 50701 / NCIB 9529 / HD100) - 6 TMS; BD_RS07880 (Q6MMA8) - ABC transporter, ATP-binding protein - Bdellovibrio bacteriovorus (strain ATCC 15356 / DSM 50701 / NCIB 9529 / HD100)

3.A.1.142.3  Uncharacterized ABC2 exporter consisting of a 6 TMS membrane protein of 254 aas and an ATPase, encoded by the gene adjacent to the 6 TMS membrane protein.
Example: 3.A.1.143: The Exoprotein Secretion System (EcsAB(C)) [Bacteria, Actinobacteria, ABC exporter of Mobiluncus curtisii (Falcivibrio vaginalis)]
Proteins: D6ZJJ8 - ABC-2 type transporter - Mobiluncus curtisii (strain ATCC 43063 / DSM 2711 / V125) - 6 TMS; E0ZJJ7 - Length:; D6ZJJ7 - ABC transporter, ATP-binding protein - Mobiluncus curtisii (strain ATCC 43063 / DSM 2711 / V125)

3.A.1.143.1  The exoprotein (including α-amylase) secretion system, EcsAB(C) (Leskelä et al., 1999). Also may play roles in sporulation, competence (Leskelä et al., 1996) and transformation using purified DNA (Takeno et al., 2011). An involvement of EcsC in transport is not established, but it is homologous to the C-terminus of the P-type ATPase, 3.A.3.31.2.
Example: EcsAB(C) of Bacillus subtilis EcsA (C) (P55339) EcsB (M) (P55340) EcsC (M) (P55341) [Bacteria]
Substrates: protein polypeptide chain
Proteins: ecsA (P55339) - ABC-type transporter ATP-binding protein EcsA - Bacillus subtilis (strain 168); ecsB (P55340) - Protein EcsB - Bacillus subtilis (strain 168) - 10 TMS - Cell membrane / Multi-pass membrane protein; ecsC (P55341) - Protein EcsC - Bacillus subtilis (strain 168) - 2 TMS
PMIDs: 8581172, 9579061, 9384377, 15175311
Pfam: PF00005, PF05975, PF12787

3.A.1.143.2  YthQ (386aas; 8-9 TMSs)/YthP (ATPase; 0 TMSs)
Example: YthPQ (EscAB) of Bacillus amyloliquefaciens EscA (YthP) (G0IP52) EscB (YthQ) (G0IP51) 3.A.1.144: Functionally Uncharacterized ABC2-1 (ABC2-1) Family [Bacteria]
Proteins: G0IP52 - Putative ABC transporter (ATP-binding protein) - Bacillus amyloliquefaciens XH7; G0IP51 - Putative ABC transporter (Permease) - Bacillus amyloliquefaciens XH7 - 7 TMS

3.A.1.143.3  ABC exporter with two components, EcsA, a membrane protein of 430 aas and 10 TMSs in a 2 + 2 + 2 + 2 + 2 TMS arrangement (EOP55101) and EcsB, an ABC-type ATPase of 241 aas (EOP55100).
Example: ABC exporter of Bacillus cereus [Bacteria, Firmicutes]
Proteins: EOP55100.1 - ABC transporter ATP-binding protein ecsA - Bacillus cereus VD136; EOP55101 - EOP55101.1 protein ecsB - Bacillus cereus VD136 - 10 TMS

3.A.1.143.4  ABC-type exoprotein exporter with three componenets, a membrane constituent of 434 aas and 10 TMSs in a 2 + 2 + 2 + 2 + 2 arrangement (AGA59062), an ATPase of 278 aas (AGA59063) and a membrane protease of 289 aas and 2 or 3 N-terminal TMSs (TC# 8.A.21.2.6; AGA59064). The presence of the latter protein encoded adjacent to the transport system suggests that the substrate of the ABC exporter may be a protein that is processed by this protease.
Example: ABC exporter of Thermobacillus composti KWC4 [Bacteria, Firmicutes]
Proteins: AGA59062 - AGA59062.1 putative ABC-type exoprotein transport system, permease component - Thermobacillus composti KWC4 - 10 TMS; AGA59063 - AGA59063.1 ABC-type multidrug transport system, ATPase component - Thermobacillus composti KWC4

3.A.1.143.5  ABC exporter with two components, a membrane protein of 399 aas and 10 TMSs (PFJ32189) and an ATPase of 236 aas (PFJ32188). The gene adjacent to the two genes encoding this system is annotated as a FtsX cell division protein of 195 aas.
Example: 3.A.1.144: Functionally Uncharacterized ABC2-1 (ABC2-1) Family [Bacteria, Firmicute, ABC exporter of Bacillus anthracis]
Proteins: PFJ32189.1 - ABC transporter permease - Bacillus anthracis - 10 TMS; PFJ32188 - PFJ32188.1 ABC transporter ATP-binding protein - Bacillus anthracis

3.A.1.144.1  Functionally uncharacterized ABC2 transporter #1. This system is encoded by two genes that overlap and are therefore probably translationally coupled; they are in the same operon with the genes for 2.A.1.144.2.
Example: ABC2 transporter #1 of Methanocella arvoryzae ABC2-1 (M) (Q0W8T3) ABC2-1 (C) (Q0W8T4) [Archaea]
Proteins: Q0W8T3 - Putative ABC-type transport system, permease component - Uncultured methanogenic archaeon RC-I - 6 TMS; Q0W8T4 - ABC-type transport system, ATPase component - Uncultured methanogenic archaeon RC-I - 1 TMS

3.A.1.144.2  Functionally uncharacterized ABC2 transporter #2. This system is encoded by two genes that overlap and are therefore probably translationally coupled; they are in the same operon with the genes for 2.A.1.144.1.
Example: ABC2 transporter #2 of Methanocella arvoryzae ABC2-2 (M) (Q0W8T6) ABC2-2 (C) (Q0W8T7) [Archaea]
Proteins: RCI_RS14950 (Q0W8T6) - Predicted ABC-type transport system, permease component - Uncultured methanogenic archaeon RC-I - 6 TMS; Q0W8T7 - ABC-type transport system, ATPase component - Uncultured methanogenic archaeon RC-I

3.A.1.144.3  Functionally uncharacterized ABC2 transporter #3.
Example: ABC2 transporter of Myxococcus xanthus ABC2-3 (M) (Q1D0V0) ABC2-3 (C) (Q1D0V1) [%u03B4-Proteobacteria]
Proteins: MXAN_RS27055 (Q1D0V1) - ABC transporter, permease protein - Myxococcus xanthus (strain DK 1622) - 6 TMS; MXAN_RS27060 (Q1D0V0) - ABC transporter, ATP-binding protein - Myxococcus xanthus (strain DK 1622)

3.A.1.144.4  Functionally uncharacterized ABC2 transporter #4. The membrane protein is triplicated and of 751aas with 18 putative TMSs.
Example: ABC2 transporter of Oscillochloris trichoides ABC2 (M) (E1IBA3) ABC2 (C) (E1IBA4) 3.A.1.145: Peptidase Fused Functionally Uncharacterized ABC2-2 (ABC2-2) Family [Chloroflexi]
Proteins: E1IBA3 - Putative uncharacterized protein - Oscillochloris trichoides DG-6 - 18 TMS; E1IBA4 - ABC transporter related protein - Oscillochloris trichoides DG-6

3.A.1.145.1  ABC2 transporter domain fused to an aminopeptidase N domain (Peptidase M1 family) of 1200 aas with 13 putative N-terminal TMSs.
Example: ABC2 protein of Myxococcus xanthus [δ-proteobacteria]
Protein: MXAN_RS19815 (Q1D520) - Putative membrane protein - Myxococcus xanthus (strain DK 1622) - 13 TMS

3.A.1.145.2  Putative ABC2 permease of 529 aas and 12 TMSs, Glr0437.
Example: Glr0437 of Gloeobacter violaceus [Cyanobacteria]
Protein: Q7NNH4 - Glr0437 protein - Gloeobacter violaceus (strain PCC 7421) - 12 TMS

3.A.1.145.3  ABC2 fusion protein of 1194 aas and 13 putative TMSs. Annotated as ABC transporter involved in multi-copper enzyme maturation; permease component.
Example: ABC2 protein of Cecembia lonarensis [Bacteroidetes]
Protein: K1L960 - ABC-type transport system involved in multi-copper enzyme maturation, permease component - Cecembia lonarensis LW9 - 13 TMS

3.A.1.145.4  Putative ABC2 protein of 537 aas and 14 putative TMSs
Example: ABC2 permease of Methanocella paludicola 3.A.1.201: The Multidrug Resistance Exporter (MDR) Family (ABCB) [Archaea]
Protein: D1YY51 - Putative uncharacterized protein - Methanocella paludicola (strain DSM 17711 / JCM 13418 / NBRC 101707 / SANAE) - 14 TMS

3.A.1.145.5  Uncharacterized ABC membrane transport protein of 222 aas and 6 TMSs.
Example: 3.A.1.146: The actinorhodin (ACT) and undecylprodigiosin (RED) exporter (ARE) family [Bacteria, Candidatus Wolfebacteria, UP of Candidatus Wolfebacteria bacterium]
Proteins: AKM77947.1 - ABC transporter - Candidatus Wolfebacteria bacterium GW2011_GWB1_47_1 - 6 TMS; AKM77948 - AKM77948.1 ABC transporter-like protein - Candidatus Wolfebacteria bacterium GW2011_GWB1_47_1

3.A.1.146.1  The probable actinorhodin (ACT) and undecylprodigiosin (RED) exporter (Lee et al. 2012), AreABCD (Sco3956-9).
Example: AreABCD (Sco3956-9) of Streptomyces coelicolor AreA (C) (Sco3956) AreB (M) (Sco3957) AreC (C) (Sco3958) AreD (M) (Sco3959) [Bacteria, Actinobacteria]
Substrates: actinorhodin, Undecylprodigiosin
Proteins: Q9ZBX6 - Putative ABC transporter ATP-binding protein - Streptomyces coelicolor (strain ATCC BAA-471 / A3(2) / M145); Q9ZBX5 - Possible integral membrane protein - Streptomyces coelicolor (strain ATCC BAA-471 / A3(2) / M145) - 6 TMS; Q9ZBX4 - ABC transporter ATP-binding protein - Streptomyces coelicolor (strain ATCC BAA-471 / A3(2) / M145) - 1 TMS; Q9ZBX3 - Possible integral membrane protein - Streptomyces coelicolor (strain ATCC BAA-471 / A3(2) / M145) - 6 TMS

3.A.1.146.2  Putative ABC exporter, Isop2111-Isop2114
Example: Isop2111-Isop2114 of Isophaera pallida Isop2111 (C) (332 aas) (E8R490) Isop2112 (M) (359 aas; 6 TMSs) (E8R491) Isop2113 (C) (340 aas) (E8R492) Isop2114 (M) (298 aas; 7 TMSs) (E8R493) [Bacteria, Planctomycetes]
Proteins: E8R490 - ABC transporter related protein - Isosphaera pallida (strain ATCC 43644 / DSM 9630 / IS1B); E8R491 - Uncharacterized protein - Isosphaera pallida (strain ATCC 43644 / DSM 9630 / IS1B) - 5 TMS; E8R492 - ABC transporter related protein - Isosphaera pallida (strain ATCC 43644 / DSM 9630 / IS1B); E8R493 - Uncharacterized protein - Isosphaera pallida (strain ATCC 43644 / DSM 9630 / IS1B) - 7 TMS

3.A.1.146.3  Putative four component ABC exporter with two membrane proteins and two ABC ATPases.
Example: 3.A.1.147: Functionally Uncharacterized ABC2-3 (ABC2-3) Family [Archaea, Candidatus Heimdallarchaeota, Putative ABC porter of Candidatus Heimdallarchaeota archaeon LC_3 (marine sediment metagenome)]
Proteins: OLS26704 - OLS26704.1 hypothetical protein HeimC3_08060 - Candidatus Heimdallarchaeota archaeon LC_3 - 6 TMS; OLS26705 - OLS26705.1 putative ABC transporter ATP-binding protein YxlF - Candidatus Heimdallarchaeota archaeon LC_3; OLS26706 - OLS26706.1 hypothetical protein HeimC3_08080 - Candidatus Heimdallarchaeota archaeon LC_3 - 6 TMS; OLS26707 - OLS26707.1 putative ABC transporter ATP-binding protein YxlF - Candidatus Heimdallarchaeota archaeon LC_3

3.A.1.147.1  Putative two component ABC exporter with a membrane protein of 573 aas and 12 TMSs and an ATPase encoded adjacent to the membrane protein and also adjacent to a gene encoding an adenine glycosylase, probably within a single operon.
Example: ABC exporter of Gemmatimonas aurantiaca Membrane protein (M) (C1A6K7) ATPase (C) (C1A6K8) [Bacteria, Gemmatimonadetes]
Proteins: C1A6K7 - Uncharacterized protein - Gemmatimonas aurantiaca (strain T-27 / DSM 14586 / JCM 11422 / NBRC 100505) - 12 TMS; C1A6K8 - Putative ABC transporter ATP-binding protein - Gemmatimonas aurantiaca (strain T-27 / DSM 14586 / JCM 11422 / NBRC 100505) - 1 TMS

3.A.1.147.2  Putative 2-component sporulation-related ABC exporter. The genes encoding this system are adjacent to a spore germination receptor (TC# 2.A.3.9.5) and a putative signalling molecule transporter (2.A.86.1.11).
Example: Putative 3-component ABC exporter of Paenibacillus mucilaginosus Protein of 572 aas and 12 putative TMSs (M) (F8FLY8) ATPase protein of 243 aas (C) (F8FLY7) [Bacteria, Firmicutes]
Proteins: F8FLY7 - ABC transporter related protein - Paenibacillus mucilaginosus (strain KNP414); F8FLY8 - ABC-type transport system involved in multi-copper enzyme maturation, permease component - Paenibacillus mucilaginosus (strain KNP414) - 14 TMS

3.A.1.147.3  Putative two component ABC exporter with the membrane protein having 623 aas and 12 TMSs.
Example: ABC exporter of Isosphaera pallida Membrane protein (M) (E8R692) ATPase (C) (E8R694) [Bacteria, Planctomycetes]
Proteins: E8R692 - Uncharacterized protein - Isosphaera pallida (strain ATCC 43644 / DSM 9630 / IS1B) - 12 TMS; E8R694 - ABC transporter related protein - Isosphaera pallida (strain ATCC 43644 / DSM 9630 / IS1B)

3.A.1.147.4  Putative two component ABC exporter with a membrane protein of 537 aas and 12 TMSs.
Example: ABC exporter of Ruminococcus torques Membrane protein (M) (D4M3V3) ATPase (C) (D4M3V2) [Bacteria, Firmicutes]
Proteins: D4M3V3 - Putative uncharacterized protein - Ruminococcus torques L2-14 - 12 TMS; D4M3V2 - ABC-type multidrug transport system, ATPase component - Ruminococcus torques L2-14

3.A.1.147.5  Putative 2 component ABC exporter with a membrane protein of 569 aas and 12 TMSs.
Example: Putative exporter of Natranaerobius thermophilus Membrane protein (M) (B2A6N2) ATPase (C) (B2A6N1) [Bacteria, Firmicutes]
Proteins: B2A6N2 - Uncharacterized protein - Natranaerobius thermophilus (strain ATCC BAA-1301 / DSM 18059 / JW/NM-WN-LF) - 12 TMS; B2A6N1 - ABC transporter related - Natranaerobius thermophilus (strain ATCC BAA-1301 / DSM 18059 / JW/NM-WN-LF) - 1 TMS

3.A.1.147.6  Putative two component ABC exporter. There are 78 ABC systems including 28 importers and 50 exporters. Based on NBD sequence similarity, ABC transporters in C. difficile were classified into 12 sub-families according to their substrates (Pipatthana et al. 2021). All ABC exporters, accounting for 64% of the total ABC systems, may be involved in antibiotic resistance.
Example: Putative ABC exporter of Clostridium difficile Membrane protein (M) (C9XJW9) ATPase (C) (C9XJX0) [Bacteria, Firmicutes]
Proteins: C9XJW9 - Putative ABC transporter, permease protein - Clostridium difficile (strain CD196) - 12 TMS; C9XJX0 - ABC transporter, ATP-binding protein - Clostridium difficile (strain CD196)

3.A.1.147.7  Putative ABC transporter with a membrane protein of 582 aas and 11 TMSs.
Example: ABC transporter of Thermaerobacter marianensis Membrane protein (M) (E6SIR8) ATPase (C) (E6SIR7) [Bacteria, Firmicutes]
Proteins: E6SIR8 - Uncharacterized protein - Thermaerobacter marianensis (strain ATCC 700841 / DSM 12885 / JCM 10246 / 7p75a) - 11 TMS; E6SIR7 - ABC transporter related protein - Thermaerobacter marianensis (strain ATCC 700841 / DSM 12885 / JCM 10246 / 7p75a)

3.A.1.147.8  Putative ABC exporter with a membrane protein of 544 aas and 12 TMSs
Example: ABC exporter of Streptococcus pneumoniae Membrane protein (M) (B8ZKM8) ATPase (C) (B8ZKM9) [Bacteria, Firmicutes]
Proteins: B8ZKM8 - Putative membrane protein - Streptococcus pneumoniae (strain ATCC 700669 / Spain 23F-1) - 12 TMS; B8ZKM9 - ABC transporter ATP-binding protein - Streptococcus pneumoniae (strain ATCC 700669 / Spain 23F-1)

3.A.1.147.9  Putative ABC exporter
Example: ABC exporter of Methanocella conradii Membrane protein (M) (H8I7G4) ATPase (C) (H8I7G5) [Archaea, Euryarchaeota]
Proteins: MTC_RS10445 (H8I7G4) - Putative permease (DUF2074) - Methanocella conradii (strain DSM 24694 / JCM 17849 / CGMCC 1.5162 / HZ254) - 12 TMS; MTC_RS10450 (H8I7G5) - ABC-type multidrug transport system, ATPase component - Methanocella conradii (strain DSM 24694 / JCM 17849 / CGMCC 1.5162 / HZ254)

3.A.1.147.10  Uncharacterized protein of 627 aas and 12 TMSs
Example: 3.A.1.148: Functionally Uncharacterized ABC2-4 (ABC2-4) Family [Bacteria, Firmicutes, UP of Desulfosporosinus meridiei]
Protein: J7IPE5 - Uncharacterized protein - Desulfosporosinus meridiei (strain ATCC BAA-275 / DSM 13257 / NCIMB 13706 / S10) - 12 TMS

3.A.1.148.1  ABC lantibiotic NAI-107 immunity exporter, MlbYZ (Pozzi et al. 2015).
Example: MlbYZ of Microbispora sp. ATCC PTA-5024 MlbY (258 aas, 6 TMSs; M) MlbZ (300 aas; C) [Bacteria, Actinobacteria]
Proteins: W2ET84 - ABC transporter ATP binding domain - Microbispora sp. ATCC PTA-5024; W2ESW3 - ABC transporter permease component - Microbispora sp. ATCC PTA-5024 - 6 TMS

3.A.1.148.2  ABC transport system, PspY (264 aas)/PspZ (301 aas)
Example: PspYZ of Planomonospora alba PspY (M; 264 aas) PspZ (C; 301 aas) [Bacteria, Actinobacteria]
Proteins: R4ZCJ4 - ABC transporter ATP-binding protein - Planomonospora alba; R4ZCR6 - ABC transporter permease - Planomonospora alba - 6 TMS

3.A.1.148.3  Uncharacterized ABC transporter
Example: Uncharacterized ABC transporter of Ktedonobacter racemifer [Bacteria, Chloroflexi]
Proteins: D6TT55 - Uncharacterized protein - Ktedonobacter racemifer DSM 44963 - 6 TMS; D6TT54 - ABC transporter related protein - Ktedonobacter racemifer DSM 44963

3.A.1.148.4  Uncharacterized ABC transporter, AbcYZ [Y (D2BBE4) = M with 6 TMSs; Z (D2BBE3)= C.]
Example: 3.A.1.149: Functionally Uncharacterized ABC2-5 (ABC2-5) Family [Bacteria, Actinobacteria, AbcYZ of Streptosporangium roseum]
Proteins: D2BBE4 - Uncharacterized protein - Streptosporangium roseum (strain ATCC 12428 / DSM 43021 / JCM 3005 / NI 9100) - 6 TMS; D2BBE3 - ABC transporter related protein - Streptosporangium roseum (strain ATCC 12428 / DSM 43021 / JCM 3005 / NI 9100)

3.A.1.149.1  ABC immunity system, TrnFG, protecting the bacteria from the bacteriocin, thuricin CD. TrnF is of 213 aas and 6 TMSs while TrnG is of 285 aas and 0 TMSs. A 79 aa protein, TrnI with 2 TMSs, also provides immunity against thuricin CD, but the mechanism is unknown (Mathur et al. 2014). These proteins incoded in the thuricin operon.
Example: TrnFG of Bacillus thuringiensis [Bacteria, Firmicutes]
Proteins: F5AT05 - ABC-transporter - Bacillus thuringiensis - 6 TMS; F5AT04 - ABC-transporter - Bacillus thuringiensis

3.A.1.149.2  Uncharacterized two component ABC-2 transporter.
Example: UP of Clostridium intestinale U2PSG5, M, 216 aas, 6 TMSs in a 2 + 4 arrangement U2NJR5, C, ATPase of 290 aas [Bacteria, Firmicutes]
Proteins: U2PSG5 - Uncharacterized protein - Clostridium intestinale URNW - 6 TMS; U2NJR5 - ABC transporter ATP-binding protein - Clostridium intestinale URNW

3.A.1.149.3  Putative 2 component ABC exporter.
Example: 3.A.1.150: Functionally Uncharacterized ABC2-6 (ABC2-6) Family [Bacteria, Firmicutes, Putative ABC exporter S7U3S6, M, 215 aas, 6 TMSs in a 2 + 4 arrangement S7U8X0, C, 285 aas, ATPase, ABC-2]
Proteins: S7U3S6 - ABC transporter permease protein - Geobacillus sp. WSUCF1 - 6 TMS; S7U8X0 - ABC transporter ATP-binding protein - Geobacillus sp. WSUCF1 - 1 TMS

3.A.1.150.1  Putative ABC transporter consisting of an ATPase and three membrane proteins having 4, 10 and 2 TMSs, respectively. The structure of the ATPase is similar to those of ABC transorteers, and expression is down regulated in response to cold shock (Gerwe et al. 2007).
Example: Putative ABC transporter of Pyrococcus furiosus [Archaea, Euryarchaeota]
Proteins: Q8U2E3 - Putative ABC transporter (ATP-binding protein) - Pyrococcus furiosus (strain ATCC 43587 / DSM 3638 / JCM 8422 / Vc1); Q8U2E2 - Uncharacterized protein - Pyrococcus furiosus (strain ATCC 43587 / DSM 3638 / JCM 8422 / Vc1) - 4 TMS; Q8U2E1 - Uncharacterized protein - Pyrococcus furiosus (strain ATCC 43587 / DSM 3638 / JCM 8422 / Vc1) - 10 TMS; I6TWD0 - Uncharacterized protein - Pyrococcus furiosus COM1 - 2 TMS
Structures: 1SGW

3.A.1.150.2  Putative ABC transporter consisting of an ATPase and 3 membrane proteins having 4, 10 and 2 TMSs.
Example: 3.A.1.151: Functionally Uncharacterized ABC2-7 (ABC2-7) Family [Archaea, Euryarchaeota, Putative ABC transporter of Pyrococcus furiosus]
Proteins: Q8U1W4 - Putative ABC transporter (ATP-binding protein) - Pyrococcus furiosus (strain ATCC 43587 / DSM 3638 / JCM 8422 / Vc1); Q8U1W3 - Uncharacterized protein - Pyrococcus furiosus (strain ATCC 43587 / DSM 3638 / JCM 8422 / Vc1) - 4 TMS; Q8U1W2 - Uncharacterized protein - Pyrococcus furiosus (strain ATCC 43587 / DSM 3638 / JCM 8422 / Vc1) - 10 TMS; Q8U1W1 - Uncharacterized protein - Pyrococcus furiosus (strain ATCC 43587 / DSM 3638 / JCM 8422 / Vc1) - 2 TMS

3.A.1.151.1  3-component putative ABC transporter with two membrane proteins and an ATPase. These three genes are adjacent to a gene encoding a DegV domain-containing protein, a fatty acid binding domain, also found in PTS mannose EIIA proteins (TC# 4.A.6) and dihydrolyacetone kinases (Schulze-Gahmen et al. 2003; Kinch et al. 2005; Nan et al. 2009).
Example: Putative ABC transporter of Halothermothrix orenii [Bacteria, Firmicutes]
Proteins: B8D1W7 - Length: - Halothermothrix orenii; B8D1W6 - Uncharacterized protein - Halothermothrix orenii (strain H 168 / OCM 544 / DSM 9562) - 6 TMS; B8D1W5 - ABC transporter related - Halothermothrix orenii (strain H 168 / OCM 544 / DSM 9562) - 1 TMS

3.A.1.151.2  Putative 3-compenent ABC transporter consisting of two membrane proteins and a cytoplasmic ATPase. Adjacent to genes coding for a MoaJ/NirJ iron-sulfur nitrite-like oxidoreductase and an antilisterial bacteriocin biosynthetic enzyme, AlbA (B5YBB2 and 3, respectively). The system could be a bacteriocin exporter.
Example: 3.A.1.152: The lipopolysaccharide export (LptBFG) Family [Bacteria, Dictyoglomi, ABC transporter of Dictyoglomus thermophilum B5YBA9, M, 186 aas and 6 TMSs (may be N-terminally truncated) B5YBB0, M, 223 aas and 6 TMSs (both in a 2 + 4 arrangement) BSYBB1, C, 239 aas, ATPase]
Proteins: B5YBA9 - Uncharacterized protein - Dictyoglomus thermophilum (strain ATCC 35947 / DSM 3960 / H-6-12) - 5 TMS; B5YBB0 - Membrane protein, putative - Dictyoglomus thermophilum (strain ATCC 35947 / DSM 3960 / H-6-12) - 6 TMS; B5YBB1 - ABC transporter, ATP-binding protein - Dictyoglomus thermophilum (strain ATCC 35947 / DSM 3960 / H-6-12) - 1 TMS

3.A.1.152.1  LPS export system, LptF (M), LptG (M) and LptB (C). This system is also listed in TCDB under TC#1.B.42.1.2 as part of a multicomponent system. The entire system is described in detail there. LptB2FG extracts LPSs from the IM and transports them to the outer membrane. Luo et al. 2017 reported the crystal structure of nucleotide-free LptB2FG from P. aeruginosa. It shows that LPS transport proteins LptF and LptG each contain a TM domain (TMD), a periplasmic beta-jellyroll-like domain and a coupling helix that interacts with LptB on the cytoplasmic side. The LptF and LptG TMDs form a large outward-facing V-shaped cavity in the IM. Mutational analyses suggested that LPS may enter the central cavity laterally, via the interface of the TMD domains of LptF and LptG, and is expelled into the beta-jellyroll-like domains upon ATP binding and hydrolysis by LptB. These studies suggest a mechanism for LPS extraction by LptB2FG that is distinct from those of classical ABC transporters that transport substrates across the IM (Luo et al. 2017). LptB2FG extracts LPS from the periplasmic face of the IM through a pair of lateral gates and then powers transperiplasmic transport to the OM through a slide formed by either of the periplasmic domains of LptF or LptG, LptC, LptA and the N-terminal domain of LptD. The structural and functional studies of the seven lipopolysaccharide transport proteins provide a platform to explore the unusual mechanisms of LPS extraction, transport and insertion from the inner membrane to the outer membrane (Dong et al. 2017). LptB2 binds novobiocin which stimulates its export activity and renders the membrane more impermeable to novobiocin (Luo et al. 2017 reported the crystal structure of nucleotide-free LptB2FG from P. aeruginosa. It shows that LPS transport proteins LptF and LptG each contain a TM domain (TMD), a periplasmic beta-jellyroll-like domain and a coupling helix that interacts with LptB on the cytoplasmic side. The LptF and LptG TMDs form a large outward-facing V-shaped cavity in the IM. Mutational analyses suggested that LPS may enter the central cavity laterally, via the interface of the TMD domains of LptF and LptG, and is expelled into the beta-jellyroll-like domains upon ATP binding and hydrolysis by LptB. These studies suggest a mechanism for LPS extraction by LptB2FG that is distinct from those of classical ABC transporters that transport substrates across the IM (Luo et al. 2017). LptB2FG extracts LPS from the periplasmic face of the IM through a pair of lateral gates and then powers transperiplasmic transport to the OM through a slide formed by either of the periplasmic domains of LptF or LptG, LptC, LptA and the N-terminal domain of LptD. The structural and functional studies of the seven lipopolysaccharide transport proteins provide a platform to explore the unusual mechanisms of LPS extraction, transport and insertion from the inner membrane to the outer membrane (Dong et al. 2017). LptB2 binds novobiocin which stimulates its export activity and renders the membrane more impermeable to novobiocin (Luo et al. 2017). LptB2FG extracts LPS from the periplasmic face of the IM through a pair of lateral gates and then powers transperiplasmic transport to the OM through a slide formed by either of the periplasmic domains of LptF or LptG, LptC, LptA and the N-terminal domain of LptD. The structural and functional studies of the seven lipopolysaccharide transport proteins provide a platform to explore the unusual mechanisms of LPS extraction, transport and insertion from the inner membrane to the outer membrane (Dong et al. 2017). LptB2 binds novobiocin which stimulates its export activity and renders the membrane more impermeable to novobiocin (May et al. 2017).
Example: LptFGB2 of Pseudomonas aeruginosa LptF, M, Q9HXH4, 375 aas, 6 TMSs LptG, M, Q9HXH5, 354 aas, 6 TMSs LptB, C, Q9HVV6, 241 aas, ATPase [Bacteria, Proteobacteria]
Substrates: lipopolysaccharide
Proteins: PA3827 (Q9HXH5) - Uncharacterized protein - Pseudomonas aeruginosa (strain ATCC 15692 / DSM 22644 / CIP 104116 / JCM 14847 / LMG 12228 / 1C / PRS 101 / PAO1) - 6 TMS; PA4461 (Q9HVV6) - Probable ATP-binding component of ABC transporter - Pseudomonas aeruginosa (strain ATCC 15692 / DSM 22644 / CIP 104116 / JCM 14847 / LMG 12228 / 1C / PRS 101 / PAO1) - 1 TMS; PA3828 (Q9HXH4) - Uncharacterized protein - Pseudomonas aeruginosa (strain ATCC 15692 / DSM 22644 / CIP 104116 / JCM 14847 / LMG 12228 / 1C / PRS 101 / PAO1) - 6 TMS
Structures: 5X5Y

3.A.1.152.2  Putative ABC exporter of the YjgP/Q (LptFG) family. The membrane protein has 772 aas and 12 TMSs in a (3 + 3)2 duplicated topology. The gene adjacent to this membrane protein gene encodes an ABC1 ATPase of 583 aas and 6 N-terminal TMSs with a C-terminal ATPase domain. Most ATPases of family 3.A.1.152 are of the ABC2-type. Thus, it is unlikely that this protein serves to energized the YjgP/Q-dependent transport process. This protein is in TCDB with TC# 3.A.1.106.17.
Example: Putative ABC transporter of Acidobacterium ailaaui [Bacteria, Acidobacteria]
Substrates: lipopolysaccharide
Protein: C1F8J0 - Permease, YjgP/YjgQ family - Acidobacterium capsulatum (strain ATCC 51196 / DSM 11244 / JCM 7670 / NBRC 15755 / NCIMB 13165 / 161) - 12 TMS

3.A.1.152.3  Uncharacterized ABC system of the YjgP/Q family; the two membrane proteins are encoded by adjacent genes, but the gene for the ATPase was not found. However, a soluble OstA homologue (Q5SL97) of 824 aas is encoded adjacent to the two membrane protein-encoding genes.
Example: UP of Thermus thermophilus [Bacteria, Deinococcus-Thermus]
Substrates: lipopolysaccharide
Proteins: TTH_RS02075 (Q5SL96) - Uncharacterized protein - Thermus thermophilus (strain HB8 / ATCC 27634 / DSM 579) - 6 TMS; TTH_RS02080 (Q5SL95) - Uncharacterized protein - Thermus thermophilus (strain HB8 / ATCC 27634 / DSM 579) - 6 TMS

3.A.1.152.4  Uncharacterized YjgP/YjgQ family homologue of 441 aas and 6 TMSs. No other YjgP homologue and no ATPase is encoded adjacent to the gene encoding this protein.
Example: UP of Chlorobium phaeovibrioides (Prosthecochloris vibrioformis) [Bacteria, Chlorobi]
Protein: A4SF64 - Permease YjgP/YjgQ family protein - Chlorobium phaeovibrioides (strain DSM 265 / 1930) - 6 TMS

3.A.1.152.5  Uncharacterized YjgP/Q homologue of 266 aas and 6 TMSs. No ATPase or another YjgP homologue is encoded by a gene adjacent to this one.
Example: YjgP homologue of Leptonema illini [Bacteria, Spirochaetes]
Protein: H2CBG8 - Permease YjgP/YjgQ family protein - Leptonema illini DSM 21528 - 6 TMS

3.A.1.152.6  YjgP/Q homologue of 584 aas an 8 TMSs in a 2 + 3 +3 arrangement.
Example: YjgP homologue of Bizionia argentinensis [Bacteria, Bacteroidetes]
Protein: G2E902 - Uncharacterized protein - Bizionia argentinensis JUB59 - 8 TMS

3.A.1.152.7  YjgP/Q family protein of 392 aas and 6 TMSs
Example: YjgP homologue of Gimesia maris [Bacteria, Planctomycetes]
Protein: A6CDW2 - Uncharacterized protein - Gimesia maris DSM 8797 - 6 TMS

3.A.1.152.8  Uncharacterized YgjP homologue of 585 aas and 6 TMSs; the central hydrophilic domain is 350 aas long, about twice that of many of the homologues. It might be duplicated.
Example: YgjP homologue of Niabella soli [Bacteria, Bacteroidetes]
Protein: W0F0K1 - YjgP/YjgQ family permease - Niabella soli DSM 19437 - 7 TMS

3.A.1.152.9  Lipopolysaccharide transporter that exports LPS from the external surface of the cytoplasmic membrane to the outer membrane, LptB2FG. The 134-kDa protein complex is unique among ABC transporters because it extracts lipopolysaccharide from the external leaflet of the inner membrane and propels it along a filament that extends across the periplasm to directly deliver lipopolysaccharide into the external leaflet of the outer membrane. Dong et al. 2017 reported the crystal structure of this transporter in which both LptF and LptG are composed of a beta-jellyroll-like periplasmic domain and six TMSs. LptF and LptG together form a central cavity containing highly conserved hydrophobic residues. Structural and functional studies suggest that LptB2FG uses an alternating lateral access mechanism to extract lipopolysaccharide and traffic it along the hydrophobic cavity toward the transporter's periplasmic domains. The structure has been presented by Dong et al. 2017. LPS transport involves long-ranging bi- directional coupling across cellular compartments between cytoplasmic LptB and periplasmic regions of the Lpt transporter (Lundstedt et al. 2020). LPS transport from the inner membrane (IM) to the OM is achieved by seven lipopolysaccharide transport proteins (LptA-G). LptB2FG, a type VI ABC transporter, forms a stable complex with LptC, extracts LPS from the IM and powers LPS transport to the OM. Luo et al. 2021 reported the cryo-EM structures of LptB2FG and LptB2FGC from Klebsiella pneumoniae in complex with LPS. The LptB2FG-LPS structure provides detailed interactions between LPS and the transporter, while the LptB2FGC-LPS structure may represent an intermediate state in which the transmembrane helix of LptC has not been fully inserted into the transmembrane domains of LptB2FG (Luo et al. 2021).
Example: LptB2FG of Klebsiella pneumoniae LptB, 241 aas; 0 TMSs, A6TEM0 LptF, 365 aas, 6 TMSs, A6THI3 LptG, 360 aas, 6 TMSs, A6THI4 [Bacteria, Proteobacteria]
Proteins: A6THI3 - Putative transmembrane protein, transport - Klebsiella pneumoniae subsp. pneumoniae (strain ATCC 700721 / MGH 78578) - 6 TMS; A6THI4 - Putative transmembrane protein, transport - Klebsiella pneumoniae subsp. pneumoniae (strain ATCC 700721 / MGH 78578) - 6 TMS; A6TEM0 - Putative ATP-binding component of a transport system - Klebsiella pneumoniae subsp. pneumoniae (strain ATCC 700721 / MGH 78578)

3.A.1.152.10  Probable LptF/G or YjgP/Q membrane proteins of an ABC exporter, possibly specific for a lipopolysaccharide. Adjacent genes code for proteases/peptidases. An ATPase that energizes this system has not been identified. The two membrane proteins are of 360 and 380 aas with 6 TMSs in a 3 + 3 TMS arrangement, separated by a large hydrophilic loop. Members of this family often work together with outer membrane proteins of TC family 1.B.42, and some of these outer membrane proteins are fused to one of the subunites of these systems.
Example: 3.A.1.153: The Functionally Uncharacterized ABC-X (ABC-X) Family [Bacteria, Proteobacteria, LptF/G of Candidatus Pelagibacter sp. (marine metagenome)]
Proteins: HIC11063 - HIC11063.1 TPA: YjgP/YjgQ family permease - Candidatus Pelagibacter sp. - 6 TMS; HIC11064 - HIC11064.1 TPA: LptF/LptG family permease - Candidatus Pelagibacter sp. - 6 TMS

3.A.1.153.1  ABC transporter complex YtrBCD that may play a role in acetoin utilization during stationary phase and sporulation (Yoshida et al. 2000). Expression is induced early in the stationary phase. The six ytr genes form a single operon, transcribed from a promoter present upstream of ytrA. YtrA, which possesses a helix-turn-helix motif of the GntR family, may be a repressor that regulates its own transcription as well as the whole operon. Inactivation of the operon led to a decrease in the maximal cell yield and less-efficient sporulation. B. subtilis produces acetoin as an external carbon storage compound and then reuses it later during stationary phase and sporulation. Possibly the Ytr porter plays a role (Yoshida et al. 2000). The YtrEF system, believed to be a distinct ABC efflux system (M. Saier, unpublished results), can be found under TC# 3.A.1.122.19.
Example: YtrBCD of Bacillus subtilis YtrB, 292 aas (C) YtrC, 328 aas (M) YtrD, 325 aas (M) [Bacteria, Firmicutes]
Substrates: acetoin
Proteins: ytrB (O34641) - ABC transporter ATP-binding protein YtrB - Bacillus subtilis (strain 168) - Cell membrane / Peripheral membrane protein / Cytoplasmic side; ytrC (O34898) - Probable ABC transporter permease YtrC - Bacillus subtilis (strain 168) - 8 TMS - Cell membrane / Multi-pass membrane protein; ytrD (O34953) - Probable ABC transporter permease YtrD - Bacillus subtilis (strain 168) - 8 TMS - Cell membrane / Multi-pass membrane protein

3.A.1.153.2  Putative ABC acetoin exporter, ABC-2-like protein (M) plus ATPase (C).
Example: ABC porter of Bacillus thuringiensis ABC2-2-like protein of 375 aas and 8 TMSs (A0RI83) BAC-type ATPase of 298 aas (A0RI82) [Bacteria, Firmicutes]
Proteins: A0RI83 - Acetoin transport permease protein - Bacillus thuringiensis (strain Al Hakam) - 8 TMS; A0RI82 - ABC transporter, ATP-binding protein - Bacillus thuringiensis (strain Al Hakam)

3.A.1.154.1  Uncharacterized protein
Example: Uncharacterized protein of Streptomyces coelicolor (Q9K3K9) [Bacteria, Actinobacteria]
Protein: Q9K3K9 - Putative integral membrane protein - Streptomyces coelicolor (strain ATCC BAA-471 / A3(2) / M145) - 6 TMS